Organism: Escherichia coli K-12 MG1655
EC: 1.1.1.-
General function: zinc ion binding
Specific function: Not known; probable catabolic enzyme.

Pathways:
Metabolic pathways (eco01100); Pentose and glucuronate interconversions (ec00040)

Metabolites:
D-Fructuronate; Hydrogen ion; L-Gulonate; NAD; NADH

Gene Ontology:
Function: oxidoreductase activity; zinc ion binding

Protein: Starvation-sensing protein RspB (rspB, b1580, UniProt P38105)